Text mining of the figure suggests these Homo sapiens genes: MAPK8, MAPK9, MAPK10, MAPT, ACHE, AKT1, AKT2, AKT3, PIK3CA, PIK3CB, PIK3CD, PIK3CG, PIK3R3, PIK3R4, PIK3R5, PIK3R6, PIK3R1, PIK3R2, MAP2K3, MAPK1, MAPK3, MAPK11, MAPK12, MAPK13, MAPK14, SOD1, SOD2, SOD3, DECR1

Caption: Examples of studies reporting the influence of quercetin (A) and EGCG (B) on pathways related to dementia. (A) is from Frent et al. 2024 [67], and (B) is from Youn et al. (2022) [68]. (Both images are licensed under Creative Commons Attribution License (CC BY 4.0).)
Paper: Unlocking the Power of Plant-Derived Natural Products: Therapeutic Benefits for Cognitive Health and Neuropsychiatric Symptoms in Dementia-Related Diseases. Sachiko Koyama, et al. Plants (Basel). 2026 Jun;15(11). PMC13259002, F2
Pathway figure: Examples of studies reporting the influence of quercetin (A) and EGCG (B) on pathways related to dementia
